IDH3B (Homo sapiens): relations recorded in KEGG
The pairs below are inferred automatically from reactions and complexes. Any citations are for those, not for the pair itself.

IDH3B catalyses a step that follows the step catalysed by NIT2.
IDH3B catalyses a step that precedes the step catalysed by BBOX1; L2HGDH; PLOD1; PLOD2; PLOD3; TMLHE [PMID 4336621, 11431483, 14555658, 15754339, 16737955, 17432878 and 3 more].